MEN1: pathway-derived functional interactions
Reactome functional interaction network. Organism: Homo sapiens.

MEN1 acts on [catalysis] H4C1.
MEN1 acts on and is acted on by [activation, catalysis, same complex, shared input] FAM20C.
MEN1 is acted on by [activation] FAM20A.
MEN1 is functionally linked, without direction, to [same complex, shared input] ASH2L, BCL9, BCL9L, CDH1, CTNNA1, CTNNB1, DPY30, HCFC1, HCFC2, KMT2A, KMT2B, KMT2D, LEF1, PSIP1, PYGO1, PYGO2, RBBP5, SMAD2, SMAD3, SMAD4, TCF7L2, WDR5.
MEN1 is functionally linked, without direction, to [shared input] APC, BTRC, CTBP1.
MEN1 is inhibited by (-) [inhibition, same complex, shared input] IQGAP1.
MEN1 is inhibited by (-) [inhibition] CDC42, IQGAP2, IQGAP3, RAC1.